RSRC2: innate immunity interactions
Curated in InnateDB. Organism: Homo sapiens.

- APP physically associates with RSRC2 (physical association). protein array, PMID 21832049